PLEC: pathway-derived functional interactions
Reactome functional interaction network. Organism: Homo sapiens.

PLEC is acted on by [catalysis] CASP8.
PLEC is acted on by [expression control] NR3C1, TFAP2C.
PLEC is functionally linked, without direction, to [same complex, shared input] CD151, COL17A1, ITGA6, ITGB4, LAMA3, LAMB3, LAMC2.
PLEC is functionally linked, without direction, to [same complex] DST.